Organism: Streptomyces coelicolor (strain ATCC BAA-471 / A3(2) / M145)

Member: L-asparagine oxygenase, gene asnO (SCO3236), UniProt Q9Z4Z5, EC 1.14.11.39
  L-asparagine + 2-oxoglutarate + O2 = (2S,3S)-3-hydroxyasparagine + succinate + CO2 [RHEA:25772] PMID:17373765
  Cofactors: Fe(2+)
  Function: Catalyzes the 3-hydroxylation of L-asparagine to (2S,3S)-3-hydroxyasparagine. The 3-hydroxylated asparagine produced is incorporated at position 9 during the biosynthesis of the non-ribosomally synthesized calcium-dependent antibiotic (CDA), a 11-residue acidic lipopeptide lactone. Is able to hydroxylate only free L-asparagine, since it hydroxylates neither a CDA analog with unmodified Asn at position 9 nor a peptidyl-carrier-protein (PCP)-bound asparagine. Is not active toward D-asparagine.
Member: 3-hydroxyasparagine phosphotransferase, gene hasP (SCO3234), UniProt Q9Z4Z7, EC 2.7.1.-
  Function: Phosphotransferase that is responsible for the production of the 3-phosphohydroxyasparaginyl residues found at position 9 in the non-ribosomally synthesized calcium-dependent antibiotic (CDA) derivatives CDA1b and CDA2a/b. It is not known whether the phosphorylation reaction takes place before, during or after peptide assembly.

Pathway: calcium-dependent antibiotic biosynthesis (antibiotic biosynthesis) in Streptomyces coelicolor (strain ATCC BAA-471 / A3(2) / M145).
